A drug group

## Class
Anti-inflammatory
DG01955  Corticosteroid
DG02068  Glucocorticoid

This drug group is Cortisone.
KEGG drug group DG00509

## Members
D07749  Cortisone (INN)
D00973  Cortisone acetate (JP18/USP)  <JP/US>

## Comment
ATC code: H02AB10 S01BA03
